Pathway figure: Neuroinflammation in Sepsis: Molecular Pathways of Microglia Activation
Paper: Neuroinflammation in Sepsis: Molecular Pathways of Microglia Activation. Carolina Araújo Moraes, et al. Pharmaceuticals (Basel). 2021 May;14(5):416. PMC8147235, F2
Possible Homo sapiens genes, matched automatically to the figure's text: IL23R, MTOR, NLRP3
Possible Mus musculus genes, matched automatically to the figure's text: Mtor, Hif1a, Nlrp3

Caption: Molecular mechanisms of microglia activation in sepsis-associated encephalopathy. Classically (M1) activated microglia express Toll-like receptors (TLR) that recognize pathogen-associated molecular patterns (PAMPs) and damage-associated molecular patterns (DAMPs) and trigger NF-κB-dependent pro-inflammatory gene expression, upregulating inflammatory cytokines such as IL-6, IL-12, TNF-α, and IL-23 and components of the inflammasome pathway. IL-23 mediates inflammatory response by inducing IL-17 production and the secretion of pro-inflammatory cytokines. Inducible NOS is upregulated in M1 microglia, and NO induces a metabolic shift to glycolysis through mitochondrial inhibition. Inflammation and hypoxia activate the mTOR/ HIF-1α pathway, inhibit mitochondrial oxidative phosphorylation, and increase glycolysis. GLUT1 is upregulated to increase glucose uptake by M1 microglia. Glucose oxidation through the pentose phosphate pathway (PPP) generates NADPH, which is the substrate for NOX2 and iNOS to produce ROS and NO, respectively. P2x7, the ATP receptor activation, and mitochondrial ROS trigger NLRP3 inflammasome activation and IL-1β and IL-18 release. Activation of microglial metabotropic (mGluR) and N-methyl-D-aspartate (NMDA) glutamate receptors (NMDAR) trigger M1 polarization. ASC, adaptor molecule apoptosis-associated speck-like protein containing a CARD.
